MNXR168724: reaction in the MetaNetX namespace

Reaction: N-dodecanoyl-sphing-4-enine-1-phosphate [side 1] = N-dodecanoyl-sphing-4-enine-1-phosphate [side 2]
Mass and charge balanced. Transport between compartments.

The same reaction in each source database:
- Rhea 45684: N-dodecanoyl-sphing-4-enine-1-phosphate(in) = N-dodecanoyl-sphing-4-enine-1-phosphate(out)
